NMT1: innate immunity interactions
Curated in InnateDB. Organism: Homo sapiens.

NMT1 physically interacts with LYN (physical interaction). enzymatic study, PMID 11594778
ZNRF1 interacts with NMT1 (physical association). anti tag coimmunoprecipitation, epithelial cell, embryonic kidney cell line, PMID 26186194